The MS-L6 OxPhos Inhibitor (MS-L6) Family (TC 8.C.11)

Transporter Classification Database family. Class 8: Accessory Factors Involved in Transport; subclass 8.C: Non-ribosomally synthesized toxins that target channels and carriers.

The MS-L6 OxPhos Inhibitor (MS-L6) Family

MS-L6 induces cell death in a variety of cancer cell lines, including B-cell and T-cell lymphomas as well as pediatric sarcoma. It is a potent inhibitor of oxidative phosphorylation (OXPHOS) that can acts as electron transport chain complexes I (ETC-I) combining inhibition of NADH oxidation and an uncoupling effect. Assuming that the latter effect is due to facilitating H+ fluxes across the inner mitochondrial membrane, it must also be an ionophore. This novel inhibitor of the mitochondrial respiratory complex I with uncoupling properties exerts potent antitumor activity (Al Assi et al. 2024).

inhibitor of oxidative phosphorylation